Relations of Homo sapiens EHBP1L1 in Comparative Toxicogenomics Database, through Pathway Commons

EHBP1L1 is affected by 2,2',4,4'-Tetrabromodiphenyl ether [PMID 31675489]; 2,3,7,8-tetrachlorodibenzodioxine [PMID 21296121]; 2,4-dibromophenyl 2,4,6-tribromophenyl ether [PMID 31675489]; 3,3',5,5'-tetrabromobisphenol A [PMID 31675489]; Aflatoxin B2 alpha [PMID 30157460]; Arsenic [PMID 25304211]; FR900359 [PMID 37730182]; Lactic Acid [PMID 30851411]; N(alpha)-methyl-L-tryptophan [PMID 31054353]; O-methyleugenol [PMID 32234424]; Resveratrol [PMID 23557933]; Vincristine [PMID 23649840]; Zinc deficiency [PMID 22171008]; acrylamide [PMID 28959563, 32763439]; aflatoxin B1 [PMID 30157460]; all-trans-retinoic acid [PMID 23724009]; benzo[a]pyrene [PMID 30157460, 32234424]; benzo[a]pyrene diol epoxide I [PMID 20018196]; benzo[e]pyrene [PMID 30157460]; bisphenol A [PMID 31675489]; caffeine [PMID 35688186]; calcitriol [PMID 16002434]; cisplatin [PMID 27392435]; dieldrin [PMID 31068361]; doxorubicin [PMID 29803840].
EHBP1L1 is affected by entinostat [PMID 27188386]; methapyrilene [PMID 30157460]; methyl methanesulfonate [PMID 23649840]; ozone [PMID 35430440]; paracetamol [PMID 29067470]; quercetin [PMID 35688186]; rotenone [PMID 29955902]; sunitinib [PMID 31533062]; temozolomide [PMID 31758290]; testosterone enanthate [PMID 17440010]; valproic acid [PMID 29154799].